# PR:000035750

Organism: Arabidopsis thaliana
Source: iPTMnet
Note: the organism is that of the substrates

Substrates (phosphorylation sites) (2):
- BRI1 (Leucine-rich receptor-like protein kinase family protein): S887 (PRO); PMID 19105183
- SERK1 (somatic embryogenesis receptor-like kinase 1): S303 (PRO); T337 (PRO); T459 (PRO); T462 (PRO); T463 (PRO); T468 (PRO); PMID 19105183
